Reaction catalysed:
- 6-methylsalicylate + H(+) = 3-methylphenol + CO2
Rhea reactions: 6-methylsalicylate + H(+) = 3-methylphenol + CO2 (RHEA:23112)
Pathways recorded on its proteins:
- Secondary metabolite biosynthesis; terpenoid biosynthesis (3)
- Mycotoxin biosynthesis; patulin biosynthesis (2)
- Secondary metabolite biosynthesis (1)

Swiss-Prot proteins (6 in 6 organisms):
- Arthrobotrys oligospora (strain ATCC 24927 / CBS 115.81 / DSM 1491) (Nematode-trapping fungus) (Didymozoophaga oligospora): AOL_s00215g281 (G1XU02)
- Aspergillus aculeatus (strain ATCC 16872 / CBS 172.66 / WB 5094): acuB (A0A1L9WN60)
- Aspergillus clavatus (strain ATCC 1007 / CBS 513.65 / DSM 816 / NCTC 3887 / NRRL 1 / QM 1276 / 107): patG (A1CFL4)
- Aspergillus niger (strain ATCC 1015 / CBS 113.46 / FGSC A1144 / LSHB Ac4 / NCTC 3858a / NRRL 328 / USDA 3528.7): yanB (G3Y417)
- Penicillium expansum (Blue mold rot fungus): patG (A0A075TXZ1)
- Penicillium terrestre: macB (A0A2P1DP90)

This is EC 4.1.1.52, 6-methylsalicylate decarboxylase.
Other names: 6-methylsalicylate carboxy-lyase; 6-MSA decarboxylase
Class: Lyases (EC 4.-.-.-) > Carbon-carbon lyases (EC 4.1.-.-) > Carboxy-lyases (EC 4.1.1.-)
